MSR1 (macrophage scavenger receptor 1)
Signalling relations curated in SPIKE. Organism: Homo sapiens.

- Upstream: SPI1 regulates (effect not stated) MSR1 by transcription regulation [Moulton 1994, PMID 8007948]
- Interacts with: HSPA1A (IP) [PMID 16713569]